MNXR197830: UDP-alpha-D-galactose:sphingosine 1-beta-galactosyltransferase

Reaction: UDP + H(+) + beta-D-galactosyl-(1<->1)-sphing-4-enine = UDP-alpha-D-galactose + sphing-4-enine
Mass and charge balanced.
EC numbers: 2.4.1.23 (sphingosine beta-galactosyltransferase); 2.4.1.47 (N-acylsphingosine galactosyltransferase)

The same reaction in each source database:
- KEGG R01928 (UDP-alpha-D-galactose:sphingosine 1-beta-galactosyltransferase): UDP-alpha-D-galactose + Sphingosine <=> UDP + Psychosine
- MetaCyc 2.4.1.23-RXN: UDP-alpha-D-galactose + sphingosine => H+ + 1-O-beta-D-galactosylsphingosine + UDP
- Rhea 19485: sphing-4-enine + UDP-alpha-D-galactose = beta-D-galactosyl-(1<->1)-sphing-4-enine + UDP + H(+)
- ModelSEED rxn01413 (UDP-galactose:sphingosine 1-beta-galactosyltransferase; R01928; UDP-alpha-D-galactose:sphingosine 1-beta-galactosyltransferase; UDP-galactose:sphingosine 1-beta-galactotransferase; UDP-galactose:sphingosine O-galactosyl transferase; UDPgalactose:sphingosine 1-beta-galactosyltransferase; galactosyl-sphingosine transferase; psychosine-UDP galactosyltransferase; psychosine-uridine diphosphate galactosyltransferase; sphingosine beta-galactosyltransferase; uridine diphosphogalactose-sphingosine beta-galactosyltransferase): UDP-galactose + Sphingoid = UDP + Psychosine
- ModelSEED rxn47619: Sphingoid + UDP-D-galactopyranose = UDP + Psychosine
- VMH HMR_0912: UDP-D-galactose(2-) + sphingosine(1+) => h + UDP + psychosine(1+)
